The pathway required for generating the intermediates required for butanol production in Cyanothece 7822 is shown, along with the expression values for mRNA and protein
Transcriptomic and proteomic dynamics in the metabolism of a diazotrophic cyanobacterium, Cyanothece sp. PCC 7822 during a diurnal light–dark cycle. David Welkie, et al. BMC Genomics. 2014;15(1):1185. PMC4320622, F8

The pathway required for generating the intermediates required for butanol production in Cyanothece 7822 is shown, along with the expression values for mRNA and protein. The x-axis represents the four comparisons: D0 vs. L3 (mid-day to sunset); D3 vs. D0 (mid-night to sunset); D3 vs. L0 (mid-night to sunrise); and, L3 vs. L0 (sunrise to early morning).
